Organism: Homo sapiens

Regulation collected from pathway and interaction resources:
Binding partners, no direction known: DAZAP2 [HuRI, IntAct; PMID 16189514, 25416956]

Intercellular roles and location: intracellular

Target: Q96C32
Identifier: Q96C32